Nuclear receptors
Gallus gallus pathway, WikiPathways WP831
This pathway was inferred from Homo sapiens pathway WP170(r21037)] with a 65% conversion rate.
Classified as: transcription factor mediated signaling pathway

Nuclear receptors are a class of proteins found within the interior of cells that are responsible for sensing the presence of steroid and thyroid hormones and certain other molecules. In response, these receptors work in concert with other proteins to regulate the expression of specific genes thereby controlling the development, homeostasis, and metabolism of the organism. Nuclear receptors have the ability to directly bind to DNA and regulate the expression of adjacent genes, hence these receptors are classified as transcription factors. The regulation of gene expression by nuclear receptors only happens when a ligand a molecule which affects the receptor's behavior is present. More specifically, ligand binding to a nuclear receptor results in a conformational change in the receptor which in turn activates the receptor resulting in up-regulation of gene expression. A unique property of nuclear receptors which differentiate them from other classes of receptors is their ability to directly interact with and control the expression of genomic DNA. Consequently nuclear receptors play key roles in both embryonic development and adult homeostasis. As discussed in more detail below, nuclear receptors may be classified either according to mechanism or homology.

Source: Wikipedia


Also drawn, without a connecting line: (ESR2, ESR1); (RORC, RORA, ROR1); (ESRRA, ESRRB); (NR2F2, NR2F1, NR2F6); (PPARD, PPARG, PPARA); (RARB, RARG, RARA); (VDR, NR1I2, NR1I3); (NR4A2, NR4A1); (NR1H2, NR1H3); (NR5A2, NR5A1); (RXRB, RXRG, RXRA); (THRB, THRA); NR1D2; NR0B1; HNF4A; NR2C2; NR2E1; NR3C1; PGR; AR

Members (33): RARB, NR3C1, NR5A2, NR2C2, NR4A2, AR, PGR, NR2E1, NR2F2, VDR, NR5A1, THRB, NR1D2, THRA, RORC, RXRG, RORA, PPARD, NR2F1, PPARG, ROR1, NR0B1, NR4A1, RXRA, ESR2, NR1H3, RARA, ESR1, NR2F6, PPARA, HNF4A, ESRRB, NR1I3

Diagram labels: NR1 SUPERFAMILY; NR0 SUPERFAMILY; Thyroid Receptor; Retinoic Acid Receptor; Peroxisome Proliferator; Orphan Nuclear; Orphan Receptor; Activated Receptor; Receptor; Nuclear Receptor ROR; Oxysterols Receptor; Vitamin D3 Receptor; NR2 SUPERFAMILY; Hepatocyte Nuclear Factor; Retinoic Acid Receptor RXR; Orphan Nuclear Receptor; Coup Transcription Factor; Nuclear receptor TLX; NR3 SUPERFAMILY; NR4 SUPERFAMILY; NR5 SUPERFAMILY; Estrogen Receptor; Steroid Hormone Receptor; Glucocorticoid Receptor; Steroidogenic Receptor; Progesterone Receptor; Androgen Receptor
References:
- Nagy L et al. (2006) Twenty years of nuclear receptors: Conference on Nuclear Receptors: from Chromatin to Disease. EMBO Rep. PMID 16729019